Parageobacillus thermoglucosidasius NCIMB 11955 genome-scale model (BioModels BIOMD0000001084): 00051 - Fructose and mannose metabolism
Organism: Parageobacillus thermoglucosidasius
28 reactions and 24 genes.

- D-Glucose <=> D-Fructose in the cytosol. D-glucose aldose-ketose-isomerase (EC 5.3.1.5), encoded by RTMO01748.
- D-Fructose + ATP => D-Fructose 6-phosphate + ADP in the cytosol. ATP:D-fructose 6-phosphotransferase (EC 2.7.1.1, 2.7.1.4), encoded by RTMO02454.
- CTP + H+ + D-Fructose 6-phosphate => D-Fructose + CDP in the cytosol. CTP:D-fructose-6-phosphate 1-phosphotransferase (EC 2.7.1.11), encoded by RTMO05024. Closed in the default model.
- D-Fructose <=> Glyceraldehyde 3-phosphate + Glyceronephosphate in the cytosol. D-fructose-1,6-bisphosphate D-glyceraldehyde-3-phosphate-lyase (glycerone-phosphate-forming) (EC 4.1.2.13), encoded by RTMO03967.
- Glyceronephosphate <=> Glyceraldehyde 3-phosphate in the cytosol. D-glyceraldehyde-3-phosphate aldose-ketose-isomerase (EC 5.3.1.1), encoded by RTMO02321.
- L-Xylulose (xu1p__D_c) <=> Glycolaldehyde + Glyceronephosphate in the cytosol. L-xylulose 1-phosphate glycolaldehyde-lyase (glycerone-phosphate-forming) (EC 4.1.2.19), encoded by RTMO00472.
- H+ + L-Rhamnulose 1-phosphate <=> Glyceronephosphate + L-Lactaldehyde in the cytosol. Rhamnulose-1-phosphate aldolase (EC 4.1.2.19), encoded by RTMO06025.
- Water + D-Fructose => H+ + D-Fructose 6-phosphate + Orthophosphate in the cytosol. beta-D-Fructose 1,6-bisphosphate 1-phosphohydrolase (EC 3.1.3.11), encoded by RTMO03964.
- UTP + D-Fructose 6-phosphate => UDP + D-Fructose in the cytosol. UTP:D-fructose-6-phosphate 1-phosphotransferase (EC 2.7.1.11), encoded by RTMO05024. Closed in the default model.
- ITP + D-Fructose 6-phosphate => D-Fructose + IDP in the cytosol. ITP:D-fructose-6-phosphate 1-phosphotransferase (EC 2.7.1.11), encoded by RTMO05024. Closed in the default model.
- D-Mannose-6-phosphate <=> D-Fructose 6-phosphate in the cytosol. D-mannose-6-phosphate aldose-ketose-isomerase (EC 5.3.1.8), encoded by RTMO00243 or RTMO02851.
- NAD+ + D-Mannitol <=> NADH + H+ + D-Fructose 6-phosphate in the cytosol. D-Mannitol-1-phosphate:NAD+ 5-oxidoreductase (EC 1.1.1.17), encoded by RTMO01654.
- ATP + D-Fructose 6-phosphate => D-Fructose + ADP in the cytosol. ATP:D-fructose-6-phosphate 1-phosphotransferase (EC 2.7.1.11), encoded by RTMO05024.
- NAD+ + D-Sorbitol 6-phosphate <=> NADH + D-Fructose 6-phosphate in the cytosol. Sorbitol-6-phosphate dehydrogenase (EC 1.1.1.140), encoded by RTMO06015.
- NAD+ + D-Sorbitol <=> D-Fructose + NADH + H+ in the cytosol. D-Glucitol:NAD+ 2-oxidoreductase (EC 1.1.1.14, 1.1.1.15), encoded by RTMO01422 or RTMO01419.
- D-Fructose + Protein N(pi)-phospho-L-histidine => D-Fructose 1-phosphate + prohis in the cytosol. protein-N(pi)-phosphohistidine:D-fructose 1-phosphotransferase (EC 2.7.1.202), encoded by RTMO01653.
- ATP + D-Fructose 1-phosphate => D-Fructose + ADP in the cytosol. ATP:D-fructose-1-phosphate 6-phosphotransferase (EC 2.7.1.56), encoded by RTMO01784.
- D-Fructose 1-phosphate => D-Glyceraldehyde + Glyceronephosphate in the cytosol. D-fructose 1-phosphate D-glyceraldehyde-3-phosphate-lyase (EC 4.1.2.13), encoded by RTMO03967.
- D-Ribose 5-phosphate <=> D-Ribulose 5-phosphate in the cytosol. D-ribose-5-phosphate aldose-ketose-isomerase (EC 5.3.1.6), encoded by RTMO00186.
- D-Xylose <=> D-Xylulose in the cytosol. D-xylose aldose-ketose-isomerase (EC 5.3.1.5), encoded by RTMO01748.
- Sedoheptulose + ATP => D-Sedoheptulose + ADP in the cytosol. ATP:Sedoheptulose 7-phosphate 1-phosphotransferase (EC 2.7.1.11, 2.7.1.-), encoded by RTMO05024.
- ATP + L-Xylulose (xylu__L_c) => L-Xylulose (xu1p__D_c) + ADP in the cytosol. ATP:L-xylulose 1-phosphotransferase (EC 2.7.1.5), encoded by RTMO00470.
- D-Mannose + Protein N(pi)-phospho-L-histidine => D-Mannose-6-phosphate + prohis in the cytosol. protein-N(pi)-phosphohistidine:D-mannose 6-phosphotransferase (EC 2.7.1.191), encoded by RTMO00973.
- D-Mannose-6-phosphate <=> D-Mannose-1-phosphate in the cytosol. D-mannose 6-phosphate 1,6-phosphomutase (EC 5.4.2.8), encoded by RTMO05282 or RTMO02036.
- D-Mannose-1-phosphate + GTP + H+ => GDP-mannose + Pyrophosphate in the cytosol. GTP:alpha-D-mannose-1-phosphate guanylyltransferase (EC 2.7.7.13), encoded by RTMO02039.
- Mannitol + Protein N(pi)-phospho-L-histidine => D-Mannitol + prohis in the cytosol. protein-N(pi)-phosphohistidine:mannitol 1-phosphotransferase (EC 2.7.1.197), encoded by RTMO01654.
- L-rhamnose <=> L-Rhamnulose in the cytosol. L-rhamnose isomerase (EC 5.3.1.14), encoded by RTMO06023.
- ATP + L-Rhamnulose => H+ + ADP + L-Rhamnulose 1-phosphate in the cytosol. Rhamnulokinase (EC 2.7.1.5), encoded by RTMO06024.

Genes: RTMO01748, RTMO05024, RTMO02454, RTMO01422, RTMO01419, RTMO02039, RTMO02321, RTMO00186, RTMO03967, RTMO00472, RTMO05282, RTMO02036, RTMO00243, RTMO02851, RTMO00470, RTMO01784, RTMO00973, RTMO01654, RTMO01653, RTMO03964, RTMO06015, RTMO06023, RTMO06024, RTMO06025